Curated chemical-gene interactions, Comparative Toxicogenomics Database
Organism: Macaca fascicularis

Interactions in context:
- INS protein inhibits the reaction [[the compound co-treated with Pyruvates] results in increased expression of G6PC1 mRNA] (PMID 32004540)
- Moxifloxacin promotes the reaction [[the compound co-treated with Pyruvates] results in increased expression of G6PC1 mRNA] (PMID 32004540)
- [the compound co-treated with Pyruvates] results in increased expression of G6PC1 mRNA (PMID 32004540)
- INS protein inhibits the reaction [[the compound co-treated with Pyruvates] results in increased expression of PEPCK1 mRNA] (PMID 32004540)
- INS protein promotes the reaction [[the compound co-treated with Pyruvates] results in decreased expression of PEPCK2 mRNA] (PMID 32004540)
- [INS1 protein co-treated with the compound co-treated with Pyruvates] results in decreased expression of PDK2 mRNA (PMID 32004540)
- INS1 protein promotes the reaction [[the compound co-treated with Pyruvates] results in decreased expression of PKLR mRNA] (PMID 32004540)
- Moxifloxacin promotes the reaction [[the compound co-treated with Pyruvates] results in increased expression of PEPCK1 mRNA] (PMID 32004540)
- [the compound co-treated with Pyruvates] results in increased expression of PEPCK1 mRNA (PMID 32004540)
- [the compound co-treated with Pyruvates] results in decreased expression of PEPCK2 mRNA (PMID 32004540)
- [the compound co-treated with Pyruvates] results in decreased expression of PKLR mRNA (PMID 32004540)

Effects on cell and tissue processes:
- Gatifloxacin promotes the reaction [[[the compound co-treated with Pyruvates] affects ATP biosynthetic process] which results in increased abundance of Adenosine Triphosphate], in Hepatocytes, Cells, Cultured (PMID 32004540)
- Moxifloxacin promotes the reaction [[[the compound co-treated with Pyruvates] affects ATP biosynthetic process] which results in increased abundance of Adenosine Triphosphate], in Hepatocytes, Cells, Cultured (PMID 32004540)
- [the compound co-treated with Pyruvates] affects ATP biosynthetic process, in Hepatocytes, Cells, Cultured (PMID 32004540)
- [[the compound co-treated with Pyruvates] affects ATP biosynthetic process] which results in increased abundance of Adenosine Triphosphate, in Hepatocytes, Cells, Cultured (PMID 32004540)
- Gatifloxacin inhibits the reaction [[the compound co-treated with Pyruvates] results in increased gluconeogenesis], in Hepatocytes, Cells, Cultured (PMID 32004540)
- Moxifloxacin inhibits the reaction [[the compound co-treated with Pyruvates] results in increased gluconeogenesis], in Hepatocytes, Cells, Cultured (PMID 32004540)
- [Moxifloxacin inhibits the reaction [[the compound co-treated with Pyruvates] results in increased gluconeogenesis]] which results in decreased abundance of Citric Acid, in Hepatocytes, Cells, Cultured (PMID 32004540)
- [Moxifloxacin inhibits the reaction [[the compound co-treated with Pyruvates] results in increased gluconeogenesis]] which results in decreased abundance of fructose-6-phosphate, in Hepatocytes, Cells, Cultured (PMID 32004540)
- [Moxifloxacin inhibits the reaction [[the compound co-treated with Pyruvates] results in increased gluconeogenesis]] which results in decreased abundance of fumaric acid, in Hepatocytes, Cells, Cultured (PMID 32004540)
- [Moxifloxacin inhibits the reaction [[the compound co-treated with Pyruvates] results in increased gluconeogenesis]] which results in decreased abundance of Glucose-6-Phosphate, in Hepatocytes, Cells, Cultured (PMID 32004540)
- [Moxifloxacin inhibits the reaction [[the compound co-treated with Pyruvates] results in increased gluconeogenesis]] which results in decreased abundance of isocitric acid, in Hepatocytes, Cells, Cultured (PMID 32004540)
- [Moxifloxacin inhibits the reaction [[the compound co-treated with Pyruvates] results in increased gluconeogenesis]] which results in decreased abundance of Ketoglutaric Acids, in Hepatocytes, Cells, Cultured (PMID 32004540)
- [Moxifloxacin inhibits the reaction [[the compound co-treated with Pyruvates] results in increased gluconeogenesis]] which results in decreased abundance of malic acid, in Hepatocytes, Cells, Cultured (PMID 32004540)
- [Moxifloxacin inhibits the reaction [[the compound co-treated with Pyruvates] results in increased gluconeogenesis]] which results in decreased abundance of maltotriose, in Hepatocytes, Cells, Cultured (PMID 32004540)
- [Moxifloxacin inhibits the reaction [[the compound co-treated with Pyruvates] results in increased gluconeogenesis]] which results in decreased abundance of ribulose 5-phosphate, in Hepatocytes, Cells, Cultured (PMID 32004540)
- [Moxifloxacin inhibits the reaction [[the compound co-treated with Pyruvates] results in increased gluconeogenesis]] which results in decreased abundance of Uridine Diphosphate Glucose, in Hepatocytes, Cells, Cultured (PMID 32004540)
- [Moxifloxacin inhibits the reaction [[the compound co-treated with Pyruvates] results in increased gluconeogenesis]] which results in increased abundance of Acetylcarnitine, in Hepatocytes, Cells, Cultured (PMID 32004540)
- [Moxifloxacin inhibits the reaction [[the compound co-treated with Pyruvates] results in increased gluconeogenesis]] which results in increased abundance of Acetyl Coenzyme A, in Hepatocytes, Cells, Cultured (PMID 32004540)
- [Moxifloxacin inhibits the reaction [[the compound co-treated with Pyruvates] results in increased gluconeogenesis]] which results in increased abundance of Cytidine Monophosphate, in Hepatocytes, Cells, Cultured (PMID 32004540)
- [Moxifloxacin inhibits the reaction [[the compound co-treated with Pyruvates] results in increased gluconeogenesis]] which results in increased abundance of erythrose 4-phosphate, in Hepatocytes, Cells, Cultured (PMID 32004540)
- [Moxifloxacin inhibits the reaction [[the compound co-treated with Pyruvates] results in increased gluconeogenesis]] which results in increased abundance of Glutathione Disulfide, in Hepatocytes, Cells, Cultured (PMID 32004540)
- [Moxifloxacin inhibits the reaction [[the compound co-treated with Pyruvates] results in increased gluconeogenesis]] which results in increased abundance of Guanosine Diphosphate, in Hepatocytes, Cells, Cultured (PMID 32004540)
- [Moxifloxacin inhibits the reaction [[the compound co-treated with Pyruvates] results in increased gluconeogenesis]] which results in increased abundance of Guanosine Monophosphate, in Hepatocytes, Cells, Cultured (PMID 32004540)
- [Moxifloxacin inhibits the reaction [[the compound co-treated with Pyruvates] results in increased gluconeogenesis]] which results in increased abundance of Inosine Monophosphate, in Hepatocytes, Cells, Cultured (PMID 32004540)
- [Moxifloxacin inhibits the reaction [[the compound co-treated with Pyruvates] results in increased gluconeogenesis]] which results in increased abundance of Uridine Diphosphate, in Hepatocytes, Cells, Cultured (PMID 32004540)
- [the compound co-treated with Pyruvates] results in increased gluconeogenesis, in Hepatocytes, Cells, Cultured (PMID 32004540)

Compound: Sodium Lactate (MeSH D019354)
